Activated transcriptional regulatory protein BaeR (Transcriptional regulatory protein BaeR, baeR, UniProt P69228)

Organism: Escherichia coli K-12
Cofactors: Phosphate

Function:
Member of the two-component regulatory system BaeS/BaeR which responds to envelope stress (PubMed:12354228). Activates expression of periplasmic chaperone spy in response to spheroplast formation, indole and P pili protein PapG overexpression (PubMed:12354228). Activates the mdtABCD (PubMed:12107133, PubMed:12107134) and probably the CRISPR-Cas casABCDE-ygbT-ygbF operon (PubMed:21255106).

Reactions it takes part in:
Transcriptional regulatory protein BaeR => Activated transcriptional regulatory protein BaeR